MNXR202377: reaction in the MetaNetX namespace

Reaction: argipressin (MNXM735922) [side 1] = argipressin (MNXM735922) [side 2]
Mass and charge balanced. Transport between compartments.
Compounds:
- argipressin (MNXM735922; chebi:194507), C46H67N15O12S2, charge 2, SMILES NC(=[NH2+])NCCC[C@H](NC(=O)[C@@H]1CCCN1C(=O)[C@@H]1CSSC[C@H]([NH3+])C(=O)N[C@@H](CC2=CC=C(O)C=C2)C(=O)N[C@@H](CC2=CC=CC=C2)C(=O)N[C@@H](CCC(N)=O)C(=O)N[C@@H](CC(N)=O)C(=O)N1)C(=O)NCC(N)=O

The same reaction in each source database:
- Rhea 75979: argipressin(out) = argipressin(in)
